Caspase-mediated cleavage of cytoskeletal proteins
Signed pathway graph from Reactome. Organism: Homo sapiens.
Genes (7): ADD1, DBNL, GAS2, GSN, MAPT, SPTAN1, VIM

active caspase-3 activates or gives rise to (+) MAPT; ADD1; GSN; DBNL; SPTAN1
SPTAN1 activates or gives rise to (+) SPTAN1
DBNL activates or gives rise to (+) DBNL
GSN activates or gives rise to (+) GSN
ADD1 activates or gives rise to (+) ADD1
MAPT activates or gives rise to (+) MAPT
Caspase-8 dimer activates or gives rise to (+) UniProt:Q15149 PLEC1 subunit 2396 4684 2396-4684; VIM
UniProt:Q15149 PLEC1 activates or gives rise to (+) UniProt:Q15149 PLEC1 subunit 1 2395 1-2395; UniProt:Q15149 PLEC1 subunit 2396 4684 2396-4684
active caspase-6 activates or gives rise to (+) VIM
VIM activates or gives rise to (+) VIM
GAS2 activates or gives rise to (+) GAS2